GSKIP (chromosome 14 open reading frame 129)
Signalling relations curated in SPIKE. Organism: Homo sapiens.

- Interacts with: GSK3B (Y2H) [PMID 17145710, 17353931]; SMYD2 (Y2H) [PMID 17145710, 17353931]